MNXR130872: lactoylglutathione lyase

Reaction: 4-Methylphenylglyoxal + glutathione = 4-Methyl-S-mandelylglutathione
Not balanced or not checked.
Compounds:
- 4-Methylphenylglyoxal (MNXM164311; sabiorkM:25860), C9H8O2, charge 0, SMILES CC1=CC=C(C(=O)C=O)C=C1
- glutathione (MNXM490899; chebi:57925), C10H16N3O6S, charge -1, SMILES [NH3+][C@@H](CCC(=O)N[C@@H](CS)C(=O)NCC(=O)[O-])C(=O)[O-]
- 4-Methyl-S-mandelylglutathione (MNXM166413; sabiorkM:27118)
EC numbers: 4.4.1.5 (lactoylglutathione lyase)

The same reaction in each source database:
- SABIO-RK 11872: Reduced glutathione + 4-Methylphenylglyoxal = 4-Methyl-S-mandelylglutathione
